microRNA: rno-miR-615
Species: Rattus norvegicus
Database: miRTarBase
Content: experimentally tested microRNA to target interactions; genes are those of the organism named

Repressed targets with strong evidence (1):
- Lingo1 (leucine rich repeat and Ig domain containing 1): Luciferase reporter assay, Western blotting, Immunofluorescence, qRT-PCR; PMID 32462552
